# dihydroxyacetone synthase
KEGG ortholog K17100
Symbol: DAS
EC: 2.2.1.3

[Reactions catalysed]
- D-Xylulose 5-phosphate + Formaldehyde <=> D-Glyceraldehyde 3-phosphate + Glycerone (R01440)

[Pathways]
- Methane metabolism (map00680)
- Metabolic pathways (map01100)
- Microbial metabolism in diverse environments (map01120)
- Carbon metabolism (map01200)

[Modules]
- Formaldehyde assimilation, xylulose monophosphate pathway (M00344)

[Functional classification]
- Enzymes > 2. Transferases > 2.2  Transferring aldehyde or ketonic groups > 2.2.1  Transketolases and transaldolases > 2.2.1.3  formaldehyde transketolase

[Cross-references]
- GO: 0047896

[References]
- Janowicz ZA et al. Cloning and characterization of the DAS gene encoding the major methanol assimilatory enzyme from the methylotrophic yeast Hansenula polymorpha. Nucleic Acids Res 13:3043-62 (1985) PMID:2987872
